Equation: a (3R,4R)-3-[(1S)-1-hydroxyalkyl]-4-(hydroxymethyl)oxolan-2-one + NADP(+) = a (3R,4R)-3-alkanoyl-4-(hydroxymethyl)oxolan-2-one + NADPH + H(+)
Left side:
- a (3R,4R)-3-[(1S)-1-hydroxyalkyl]-4-(hydroxymethyl)oxolan-2-one [(3R,4R)-3-[(1S)-1-hydroxyalkyl]-4-(hydroxymethyl)oxolan-2-one]: CHEBI:138440; formula C7H11O4R, charge 0; SMILES *C[C@H](O)[C@@H]1C(=O)OC[C@H]1CO
- NADP(+) [NADP(3−)]: CHEBI:58349; formula C21H25N7O17P3, charge -3; SMILES NC(=O)c1ccc[n+]([C@@H]2O[C@H](COP(=O)([O-])OP(=O)([O-])OC[C@H]3O[C@@H](n4cnc5c(N)ncnc54)[C@H](OP(=O)([O-])[O-])[C@@H]3O)[C@@H](O)[C@H]2O)c1
Right side:
- a (3R,4R)-3-alkanoyl-4-(hydroxymethyl)oxolan-2-one [(3R,4R)-3-acyl-4-(hydroxymethyl)oxolan-2-one]: CHEBI:138441; formula C7H9O4R, charge 0; SMILES *CC(=O)[C@@H]1C(=O)OC[C@H]1CO
- NADPH [NADPH(4−)]: CHEBI:57783; formula C21H26N7O17P3, charge -4; SMILES NC(=O)C1=CN([C@@H]2O[C@H](COP(=O)([O-])OP(=O)([O-])OC[C@H]3O[C@@H](n4cnc5c(N)ncnc54)[C@H](OP(=O)([O-])[O-])[C@@H]3O)[C@@H](O)[C@H]2O)C=CC1
- H(+) [hydron]: CHEBI:15378; formula H, charge 1; SMILES [H+]
Reaction SMILES (left to right): *C[C@H](O)[C@]1([H])C(=O)OC[C@@]1([H])CO.NC(=O)C1=CC=C[N+]([C@@H]2O[C@H](COP(=O)([O-])OP(=O)([O-])OC[C@H]3O[C@@H](N4C=NC5=C4N=CN=C5N)[C@H](OP(=O)([O-])[O-])[C@@H]3O)[C@@H](O)[C@H]2O)=C1>>*CC(=O)[C@]1([H])C(=O)OC[C@@]1([H])CO.NC(=O)C1=CN([C@@H]2O[C@H](COP(=O)([O-])OP(=O)([O-])OC[C@H]3O[C@@H](N4C=NC5=C4N=CN=C5N)[C@H](OP(=O)([O-])[O-])[C@@H]3O)[C@@H](O)[C@H]2O)C=CC1.[H+]
Status: approved, chemically balanced.
Specific form of: a secondary alcohol + NADP(+) = a ketone + NADPH + H(+) (RHEA:19257)

Enzymes curated in Swiss-Prot (1 proteins, 1 organisms):
- Streptomyces virginiae (Streptomyces cinnamonensis): barS1 (Q9LBV3; physiological direction right-to-left; experimental; PMID:12193632)

Literature: PMID:12193632

Enzyme classification: EC 1.1.1.413, A-factor type gamma-butyrolactone 1'-reductase (1S-forming)
Gene Ontology function: GO:0004090 carbonyl reductase (NADPH) activity
Cross-references: MetaCyc RXN-18649; KEGG R11776
Rhea entry RHEA:18941.
